Zfp395 (MGI:MGI:2682318)
GO-CAM causal activity model. Organism: Mus musculus.

Annotated activities:
- Zfp395 has DNA binding [GO_REF:0000008]
- Zfp395 has cis-regulatory region sequence-specific DNA binding [PMID 17693064]
- Zfp395 acts causally upstream of or within regulation of transcription by RNA polymerase II [GO_REF:0000008]
Other statements:
- Zfp395 (located in nucleus) [GO_REF:0000008]